Topiramate
organism not stated, Comparative Toxicogenomics Database, MeSH D000077236

Topiramate results in decreased activity of protein:
- CA2, CA5A, CA5B (PMID 17504132)

Effects on cell and tissue processes:
- Topiramate results in decreased lipid biosynthetic process, in Adipocytes (PMID 17504132)
